Fructose-1,6-bisphosphatase class 1 (fbp, PA5110); also called FBPase class 1, D-fructose-1,6-bisphosphate 1-phosphohydrolase class 1

Organism: Pseudomonas aeruginosa PAO1
Location: Cytoplasm (Potential)
General function: Involved in phosphoric ester hydrolase activity
Specific function: D-fructose 1,6-bisphosphate + H(2)O = D- fructose 6-phosphate + phosphate

Reactions
Fructose 6-phosphate + Phosphate => Fructose 1,6-bisphosphate + Water

Metabolites
beta-D-Fructose 1,6-bisphosphate; beta-D-Fructose 6-phosphate; D-tagatofuranose 6-phosphate; Fructose 1,6-bisphosphate; Fructose 6-phosphate; Inorganic phosphate; Phosphate; Water

Gene Ontology
Function: catalytic activity; hydrolase activity; hydrolase activity, acting on ester bonds; phosphoric ester hydrolase activity
Process: carbohydrate metabolic process; metabolic process; primary metabolic process